Pathway figure: Ethanol Induces Neuroinflammation in a Chronic Plus Binge Mouse Model of Alcohol Use Disorder via TLR4 and MyD88-Dependent Signaling
Paper: Ethanol Induces Neuroinflammation in a Chronic Plus Binge Mouse Model of Alcohol Use Disorder via TLR4 and MyD88-Dependent Signaling. Kalee N. Holloway, et al. Cells. 2023 Aug;12(16). PMC10453365, F1
Text mining of the figure suggests these Homo sapiens genes: TLR4, MYD88, IRAK1, IRAK4, TRAF6, FOS, JUN, IRF3, IRF7, MT-CO2

Caption: Schematic representation of the TLR4 signaling pathway
